Core components of the Hippo pathway in mammalian cells
YAP in pancreatic cancer: oncogenic role and therapeutic strategy. Wenhao Mao, et al. Theranostics. 2021;11(4):1753-1762. PMC7778590, F1

Core components of the Hippo pathway in mammalian cells. The core components of Hippo pathway consist of MST1/2, LATS1/2 and YAP/TAZ. When the Hippo pathway is ON, MST1/2, in complex with SAV1, phosphorylate LATS1/2 and MOB1. MAP4Ks also phosphorylate and activate LATS1/2. NF2 is an additional and potent activator of LATS1/2 that is devoid of kinase activity. Activated LATS1/2 phosphorylate YAP and TAZ, resulting in 14-3-3-mediated YAP/TAZ cytoplasmic retention and ubiquitin-mediated proteasomal degradation. When the Hippo pathway is OFF, YAP/TAZ are dephosphorylated and translocate to the nucleus, where they compete with VGLL4 for TEADs binding and induce the transcription of downstream target genes, such as CTGF and CYR61, which are involved in growth, proliferation, and survival.

Candidate Homo sapiens genes, from OCR of the figure and alias matching: SAV1, MST1, LATS1, LATS2, NF2, VGLL4
